Negative feedback regulation pathway of TGF beta superfamily signaling by (binding of smad6/7 and TGF beta receptor I) ( TGF-beta_super_family_signaling_pathway(canonical) )
Source: INOH, through Pathway Commons. Organism: Homo sapiens.
Pathway Commons derived these pairs by rule from the database's reactions. Any PMIDs belong to those reactions, and may not test the pair. Where INOH names a whole class, such as kinases, every member is listed, tested or not.

Binary relations derived from the pathway's reactions:
- Found in complexes with one another: ACVR1, SMAD6 [PMID 11057902].
- Found in complexes with one another: ACVR1B, SMAD6 [PMID 11057902].
- Found in complexes with one another: ACVRL1, SMAD6 [PMID 11057902].
- Found in complexes with one another: BMPR1A, SMAD6 [PMID 11057902, 11784015].
- Found in complexes with one another: BMPR1B, SMAD6 [PMID 11057902, 11784015].
- Found in complexes with one another: SMAD6, TGFBR1 [PMID 11057902].
- Found in complexes with one another: ACVR1, SMAD7 [PMID 11057902].
- Found in complexes with one another: ACVR1B, SMAD7 [PMID 11057902].
- Found in complexes with one another: ACVRL1, SMAD7 [PMID 11057902].
- Found in complexes with one another: BMPR1A, SMAD7 [PMID 11057902, 11784015].
- Found in complexes with one another: BMPR1B, SMAD7 [PMID 11057902, 11784015].
- Found in complexes with one another: SMAD7, TGFBR1 [PMID 11057902, 11163210, 11278251].

Genes (8): ACVR1, ACVR1B, ACVRL1, BMPR1A, BMPR1B, SMAD6, SMAD7, TGFBR1